Regulation of CDH1 Expression and Function

Organism: Homo sapiens
Source: Reactome R-HSA-9764265

Parent pathway: Regulation of Expression and Function of Type I Classical Cadherins
Child pathways:
- Regulation of CDH1 Function
- Regulation of CDH1 Gene Transcription
- Regulation of CDH1 mRNA translation by microRNAs
- Regulation of CDH1 posttranslational processing and trafficking to plasma membrane

CDH1 (also known as E-cadherin, epithelial cadherin, Cadherin-1, CADH1, or uvomorulin) is a single-membrane-spanning protein with a conserved cytoplasmic domain and five extracellular cadherin domains separated by interdomain Ca2+ binding sites (Gumbiner 2000). Two CDH1 molecules expressed on basolateral membranes of neighboring cells form a homotypic trans-homodimer, a central complex in adherens junctions of polarized epithelia (reviewed in Zhang et al. 2023). CDH1 is connected to the cytoskeleton via its interactions with catenins (reviewed in Zhang et al. 2023).
Loss-of-function missense mutations in CDH1 are an underlying cause of about 30% of cases of hereditary diffuse gastric cancer (HDGC), and they affect various points in CDH1 posttranslational processing, trafficking, and interaction with protein partners (Figueiredo et al. 2013), and a polymorphism in CDH1 gene promoter has also been associated with increased gastric cancer risk (reviewed in Li et al. 2014). CDH1 is frequently downregulated in tumors of epithelial origin and is considered to be a tumor suppressor gene (reviewed in Bruner and Derksen 2018). Loss of CDH1 expression promotes epithelial-to-mesenchymal transition (EMT), implicated in tumor invasiveness (reviewed in Bruner and Derksen 2018). The early stage of EMT is thought to involve removal of CDH1 from the plasma membrane and proteolytic degradation, while the later stage/established EMT is thought to involve repression of CDH1 gene transcription (Janda et al. 2006).
This pathway depicts regulation of CDH1 gene expression at the level of transcription and translation (Reinhold et al. 2010; reviewed in Loh et al. 2019), posttranslational processing and trafficking of CDH1 (reviewed in Zhang et al. 2023), establishment of CDH1 complexes with catenins and homotypic dimers (reviewed in Zhang et al. 2023), and ubiquitin-mediated degradation of CDH1 (reviewed in Zhang et al. 2023).
References, PMID: 38045551, 31547193, 16751808, 20053763, 22850631, 10662767, 28507022, 25276428

Participating genes (sub-pathways included) (170): ADRM1, AGO1, AGO2, AGO3, AGO4, ANK3, ARHGAP32, ARID1A, BANP, CANX, CBLL1, CDH1, CSNK2A1, CSNK2A2, CSNK2A3, CSNK2B, CTBP1, CTBP2, CTNNA1, CTNNB1, CTNND1, CTSB, CTSL, CTSS, DAD1, DDOST, DNM2, DNTTIP1, EED, EPS15, EZH2, FOXA2, FOXJ2, FOXP2, FOXQ1, FURIN, FYN, GANAB, H2AB1, H2AC14, H2AC18, H2AC20, H2AC4, H2AC6, H2AC7, H2AJ, H2AX, H2AZ2, H2BC1, H2BC11, H2BC12, H2BC12L, H2BC13, H2BC14, H2BC15, H2BC17, H2BC21, H2BC26, H2BC3, H2BC4, H2BC5, H2BC9, H3-3A, H3C1, H3C15, H4C1, HDAC1, HDAC2, JUP, KDM1A, KLF4, KLF9, KMT5A, MAPK1, MAPK3, MCRIP1, MDM2, MIR10B, MIR9-1, MIR9-2, MIR9-3, MOGS, MOV10, MPHOSPH8, MTBP, MYC, MYCN, OST4, OSTC, PCSK6, PCSK7, PIP5K1C, PKM, POMT1, POMT2, PRKCSH, PSMA1, PSMA2, PSMA3, PSMA4, PSMA5, PSMA6, PSMA7, PSMB1, PSMB2, PSMB3, PSMB4, PSMB5, PSMB6, PSMB7, PSMC1, PSMC2, PSMC3, PSMC4, PSMC5, PSMC6, PSMD1, PSMD11, PSMD12, PSMD13, PSMD14, PSMD2, PSMD3, PSMD6, PSMD7, PSMD8, RACK1, RB1, RBBP4, RBBP7, RPN1, RPN2, RPS27A, SEC11A, SEC11C, SEM1, SIRT1, SMARCA4, SNAI1, SNAI2, SP1, SPCS1, SPCS2, SPCS3, SRC, STRAP, STT3A, SUZ12, TCF12, TCF3, TFAP2A, TGIF2, TLE1, TMEM258, TNRC6A, TNRC6B, TNRC6C, TWIST1, TWIST2, UBA52, UBB, UBC, UCA1, VCL, WT1, ZBTB33, ZEB1, ZEB2, ZMYM2, ZNF217